Organism: Mammalia
Source: CORUM
Purification: cosedimentation
Reference: PMID 15911881

Subunits (3):
- Cplx3: Complexin-3
- Stx3: Syntaxin-3
- Cplx1: Complexin-1

Complex: Complexin complex (Stx3, Cplx1, Cplx3)
All known CPXs interact with SNARE complexes. They may therefore play a role in neurotransmitter release.
Functions: vesicle fusion; synaptic vesicle transport; synaptic vesicle exocytosis
